# Obesity, Morbid
Organism: Homo sapiens
Source: DisGeNet, disease

Members (7):
ADCY3, BDNF, KCNMA1, KSR2, LEP, LEPR, MC4R